Glycolate biosynthesis in Pseudomonas savastanoi pv. phaseolicola (strain 1448A / Race 6) (Pseudomonas syringae pv. phaseolicola (strain 1448A / Race 6))

Class: Organic acid metabolism

Sub-pathway: glycolate from 2-phosphoglycolate
Step 1 of 1: Phosphoglycolate phosphatase, gene PSPPH_0648, UniProt Q48NS2, EC 3.1.3.18
  2-phosphoglycolate + H2O = glycolate + phosphate [RHEA:14369]
  Cofactors: Mg(2+)
  Evidence for the pathway: by sequence model
